GPR56/ADGRG1 in health and disease
The role of GPR56/ADGRG1 in health and disease. Abhishek Kumar Singh, et al. Biomed J. 2021 Oct;44(5):534-547. PMC8640549, F3

GPR56 signaling in pathological processes. (A) In a colorectal cancer (CRC) cell, progastrin (PG) binds to GPR56 and promotes the epithelial-to-mesenchymal transition and metastasis by the PI3K/Akt pathway. Moreover, GPR56 also promotes drug resistance by promoting MDR1 expression via the RhoA pathway [, , ]. (B) GPR56 inhibits the metastasis and tumor survival in a melanoma cell by internalization and degradation of TG2-bound GPR56 thereby controlling the concentration of TG2 in ECM which is a major promoter of tumor survival [,]. An alternative mechanism observed in melanoma cells is the interaction of GPR56 with tetraspanins such as CD81, which recruit Gαq/11(Gβγ) heterotrimer and finally inhibits VEGF secretion, and hence the angiogenesis, via the PKCα pathway [,]. (C) In the HT1080 cell line, heparin has been demonstrated to bind to the NTF of GPR56 [,]. One of the major heparin-binding sites of GPR56 overlaps with the collagen III-binding site, hence making heparin capable of modulating the binding and signaling by collagen III []. It is observed that the binding of heparin reduces NTF shedding and promotes cell motility and adhesion []. (D) In U87-MG cells, GPR56 inhibits cell migration via the Gαq and Rho pathway []. Moreover, GPR56 also inhibits mesenchymal transition and radioresistance by inhibiting the NF-κB signaling pathway upstream of NEMO []. TNF activates the TNF receptor which promotes mesenchymal transition and radioresistance by activating NF-κB signaling pathway and downregulating GPR56 indirectly []. The solid lines represent direct interaction, whereas the dotted lines indicate indirect pathways with potential additional intermediate(s).

Automatic matches of the figure's words to Homo sapiens gene names (unchecked): RHOA, CD81, RHO, TNF
